Text mining of the figure suggests these Homo sapiens genes: GAPDH, OAT, ARG2, ASL

Caption: Overview of catabolic and anabolic metabolism in the cell. Catabolic and anabolic metabolic pathways are interconnected and are coordinated depending on the energy demand and nutrient availability of the cell to ensure adequate supply of energy and macromolecules. In this figure, catabolic pathways are shown in blue boxes and pathways involved in the biosynthesis of macromolecules and redox balance are shown in green. a Glucose is taken up by cells through GLUTs and undergoes phosphorylation by HK to Glucose-6-P, which enters the glycolytic pathway in the cytoplasm to produce pyruvate. Under normal aerobic conditions, most of the pyruvate is converted to acetyl-CoA by PDH in the mitochondrion. A proportion of pyruvate is converted to lactate, by LDH. A number of glycolytic intermediates feed into amino acid and fatty acid biosynthesis. b Glucose-6-P can be directed to the PPP that generates Ribose-5-P, a precursor of nucleotide biosynthesis, and NADPH, which is required for the maintenance of redox balance and fatty acid synthesis. c Acetyl-CoA is also produced by FAO in the mitochondrion, following fatty acid conjugation to carnitine by the enzyme CPT1. d Citrate, produced by the combination of acetyl-CoA and OAA in the mitochondrial matrix, enters the TCA cycle, which generates the reduced intermediates NADH and FADH2. Citrate can be used in fatty acid biosynthesis through its conversion to acetyl-CoA by ACL. e NADH and FADH2 produced by the TCA cycle carry electrons (e−), which are used in the process of OXPHOS to reduce oxygen, leading to the production of energy in the form of ATP through the phosphorylation of ADP. Partial reduction of oxygen during OXPHOS leads to the production of ROS. f–g Amino acid catabolism also supports energy production and provides biosynthetic precursors. f Glutamine undergoes glutaminolysis to glutamate, which is converted by GLDH into the TCA cycle intermediate α-ketoglutarate. Glutaminolysis also provides glutamate for the synthesis of the antioxidant glutathione and nitrogen for amino acid and nucleotide synthesis. g Arginine is converted to ornithine and urea through the action of the mitochondrial arginase isozyme, ARG2. The enzyme OAT converts ornithine to glutamate, which is then converted to α-ketoglutarate to feed the TCA cycle. Arginine can alternatively be converted to citrulline by induced NO synthase leading to the production of NO. Citrulline is converted back to arginine through the successive actions of the enzymes ASS and ASL. The activation or differentiation of innate immune cells in response to pathogens and inflammatory mediators is associated with changes in the expression and activity of key metabolic enzymes, leading to a shift in the balance between catabolic and anabolic metabolism. These metabolic changes are required to support innate immune function. Increased glycolysis, FAO, OXPHOS, and arginase activity ensure adequate energy production to support prolonged survival, resolution of inflammation and repair in anti-inflammatory cells, such as M2 macrophages. On the other hand, pro-inflammatory macrophages and activated dendritic, mast cells and neutrophils have truncated glycolysis and/or TCA cycle, leading to accumulation of upstream intermediates, which are channelled towards the PPP and anabolic pathways. This results in increased production of proteins, lipids, nucleotides and ROS, which are required for inflammatory mediator production and anti-microbial effects. Abnormal metabolic reprogramming may be a driver of defective innate immune responses in lung diseases, such as asthma and COPD. Fructose-6-P, fructose-6-phosphate; Fructose-1,6-BP, fructose-1,6-biphosphate; G-3-P, glyceraldehyde 3-phosphate; DHAP, dihydroxyacetone phosphate; 1,3BP-Glycerate, 1,3-biphosphoglycerate; 3P-Glycerate, 3-phosphoglycerate; 2P-Glycerate, 2-phosphoglycerate; P-enolpyruvate, phosphoenolpyruvate; SDH, succinate dehydrogenase; IDH, isocitrate dehydrogenase; acetyl-CoA, acetyl-co-enzyme A; LDH, lactate dehydrogenase; CPT1, carnitine palmitoyltransferase 1; GLUT, glucose transporter; PDH, pyruvate dehydrogenase; HK, hexokinase; Glucose-6-P, glucose-6-phosphate; Ribose-5-P, ribose-5-phosphate; OAA, oxaloacetate; NADH, reduced nicotinamide adenine dinucleotide; FADH2, reduced flavin adenine dinucleotide; FAO, fatty acid oxidation; TCA, tricarboxylic acid; ARG2, arginase 2; PPP, pentose phosphate pathway; NADPH, reduced nicotinamide adenine dinucleotide phosphate; PK, pyruvate kinase; OXPHOS, oxidative phosphorylation; ATP, adeno­sine triphosphate; ADP, adenosine diphosphate; ACL, ATP-citrate lyase; OAT, ornithine aminotransferase; GLDH, glutamate dehydrogenase; ASS, argininosuccinate synthetase; ASL, argininosuccinate lyase; NO, nitric acid; iNOS, induced NO synthase.
Paper: Role of Metabolic Reprogramming in Pulmonary Innate Immunity and Its Impact on Lung Diseases. Charalambos Michaeloudes, et al. J Innate Immun. 2020 Jan;12(1):31-46. PMC6959099, F1
Pathway figure: Catabolic and anabolic metabolism in the cell
